Possible Homo sapiens genes, matched automatically to the figure's text: TNF, AKT1, AKT2, AKT3, PIK3CA, PIK3CB, PIK3CD, PIK3CG, PIK3R3, PIK3R4, PIK3R5, PIK3R6, PIK3R1, PIK3R2, TNFRSF1A

Caption: Possible molecular mechanism associated with BSJPQYF treating AA : PI3K/AKT/NF-κB pathway.
Paper: Bushen Jianpi Quyu Formula Alleviates Myelosuppression of an Immune-Mediated Aplastic Anemia Mouse Model via Inhibiting Expression of the PI3K/AKT/NF-κB Signaling Pathway. Hangchao Li, et al. Evid Based Complement Alternat Med. 2022;2022:9033297. PMC9023145, F7
Pathway figure: Bushen Jianpi Quyu Formula Alleviates Myelosuppression of an Immune-Mediated Aplastic Anemia Mouse Model via Inhibiting Expression of the PI3K/AKT/NFKB Signaling Pathway
